AD immunopathology and mechanisms of action of targeted therapies
Atopic dermatitis phenotypes and the need for personalized medicine. Beatriz Cabanillas, et al. Curr Opin Allergy Clin Immunol. 2017 Aug;17(4):309-315. PMC5515628, F1

AD immunopathology and mechanisms of action of targeted therapies. AD immunopathology (central picture): damage in the skin barrier promotes the penetration of allergens into the skin and facilitate the entrance of microbial products. Antigens are taken up by LC and IDEC, initiating the sensitization and T-cell driven immune response. In the acute phase, Th2 and Th22 responses are augmented with contribution of Th17. The proinflammatory mediators produced in this phase further contribute to the impairment of the skin barrier and to the activation of different cell types that enhance the skin inflammation. Progression into chronicity involves an increased role of the Th1 pathway, but with important contributions of other T-cell subpopulations. Targeted therapies (external pictures, counter-clockwise from top left). Mechanism of action of nemolizumab (anti-IL-31 receptor antibody); omalizumab (anti-IgE antibody); JAK inhibitors; dupilumab (anti-IL-4/IL-13 receptors antibody); PDE4 inhibitors; and ustekinumab (anti-IL-12/-23p40 antibody). AD, atopic dermatitis; B, basophil; DC, dendritic cell; E, eosinophil. IDEC, inflammatory dendritic epidermal cells; ILC, innate lymphoid cell; LC, Langerhans cells; MC, mast cell; PDE, phosphodiesterase; Th, T-helper.

Candidate Homo sapiens genes, from OCR of the figure and alias matching: IL31, OSMR, IL4
